# tyramine N-methyltransferase
EC 2.1.1.27
Class: Transferases > Transferring one-carbon groups > Methyltransferases
Systematic name: S-adenosyl-L-methionine:tyramine N-methyltransferase
Also called: DIB O-methyltransferase (3,5-diiodo-4-hydroxy-benzoic acid); S-adenosyl-methionine:tyramine N-methyltransferase; tyramine methylpherase

Reaction
  S-adenosyl-L-methionine + tyramine = S-adenosyl-L-homocysteine + N-methyltyramine

Reactions in KEGG
  S-Adenosyl-L-methionine + Tyramine <=> S-Adenosyl-L-homocysteine + N-Methyltyramine (R02384)

Substrates
  S-adenosyl-L-methionine; tyramine

Products
  S-adenosyl-L-homocysteine; N-methyltyramine

Pathways
  Tyrosine metabolism (map00350)
  Metabolic pathways (map01100)

Comment
  Has some activity on phenylethylamine analogues.

Orthologs
  tyramine/mescaline N-methyltransferase (NMT, K29213)

History
  EC 2.1.1.27 created 1972

References
  Mann JD and Mudd SH. Alkaloids and plant metabolism. IV. The tyramine methylpherase of barley roots. J Biol Chem 238:381-385 (1963)
